methacrylaldehyde (part 17 of 27)
Homo sapiens, Comparative Toxicogenomics Database, MeSH C039175

- [Air Pollutants results in increased abundance of [Acrolein co-treated with methacrylaldehyde co-treated with alpha-pinene co-treated with Ozone]] which results in increased oxidation of PCYOX1L mRNA (PMID 32699268)
- [Acrolein co-treated with methacrylaldehyde co-treated with alpha-pinene co-treated with Ozone] results in increased expression of PDCD6IP mRNA (PMID 32699268)
- [Air Pollutants results in increased abundance of [Acrolein co-treated with methacrylaldehyde co-treated with alpha-pinene co-treated with Ozone]] which results in increased expression of PDCD6IP mRNA (PMID 32699268)
- [Acrolein co-treated with methacrylaldehyde co-treated with alpha-pinene co-treated with Ozone] results in increased oxidation of PDE4D mRNA (PMID 32699268)
- [Air Pollutants results in increased abundance of [Acrolein co-treated with methacrylaldehyde co-treated with alpha-pinene co-treated with Ozone]] which results in increased oxidation of PDE4D mRNA (PMID 32699268)
- [Acrolein co-treated with methacrylaldehyde co-treated with alpha-pinene co-treated with Ozone] results in decreased expression of PDE8A mRNA (PMID 32699268)
- [Air Pollutants results in increased abundance of [Acrolein co-treated with methacrylaldehyde co-treated with alpha-pinene co-treated with Ozone]] which results in decreased expression of PDE8A mRNA (PMID 32699268)
- [Acrolein co-treated with methacrylaldehyde co-treated with Ozone] results in increased expression of PDIA5 mRNA (PMID 32845096)
- [Acrolein co-treated with methacrylaldehyde co-treated with alpha-pinene co-treated with Ozone] results in increased oxidation of PDK2 mRNA (PMID 32699268)
- [Air Pollutants results in increased abundance of [Acrolein co-treated with methacrylaldehyde co-treated with alpha-pinene co-treated with Ozone]] which results in increased oxidation of PDK2 mRNA (PMID 32699268)
- [Acrolein co-treated with methacrylaldehyde co-treated with alpha-pinene co-treated with Ozone] results in increased expression of PDK3 mRNA (PMID 32699268)
- [Air Pollutants results in increased abundance of [Acrolein co-treated with methacrylaldehyde co-treated with alpha-pinene co-treated with Ozone]] which results in increased expression of PDK3 mRNA (PMID 32699268)
- [Acrolein co-treated with methacrylaldehyde co-treated with alpha-pinene co-treated with Ozone] affects the expression of PDLIM2 mRNA (PMID 32699268)
- [Air Pollutants results in increased abundance of [Acrolein co-treated with methacrylaldehyde co-treated with alpha-pinene co-treated with Ozone]] which affects the expression of PDLIM2 mRNA (PMID 32699268)
- [Acrolein co-treated with methacrylaldehyde co-treated with alpha-pinene co-treated with Ozone] results in increased oxidation of PDLIM5 mRNA (PMID 32699268)
- [Air Pollutants results in increased abundance of [Acrolein co-treated with methacrylaldehyde co-treated with alpha-pinene co-treated with Ozone]] which results in increased oxidation of PDLIM5 mRNA (PMID 32699268)
- [Acrolein co-treated with methacrylaldehyde co-treated with alpha-pinene co-treated with Ozone] results in increased oxidation of PDPK1 mRNA (PMID 32699268)
- [Acrolein co-treated with methacrylaldehyde co-treated with Ozone] results in increased oxidation of PDPK1 mRNA (PMID 32845096)
- [Air Pollutants results in increased abundance of [Acrolein co-treated with methacrylaldehyde co-treated with alpha-pinene co-treated with Ozone]] which results in increased oxidation of PDPK1 mRNA (PMID 32699268)
- [Acrolein co-treated with methacrylaldehyde co-treated with alpha-pinene co-treated with Ozone] results in decreased expression of PDPR mRNA (PMID 32699268)
- [Air Pollutants results in increased abundance of [Acrolein co-treated with methacrylaldehyde co-treated with alpha-pinene co-treated with Ozone]] which results in decreased expression of PDPR mRNA (PMID 32699268)
- [Acrolein co-treated with methacrylaldehyde co-treated with alpha-pinene co-treated with Ozone] results in increased oxidation of PDXDC1 mRNA (PMID 32699268)
- [Air Pollutants results in increased abundance of [Acrolein co-treated with methacrylaldehyde co-treated with alpha-pinene co-treated with Ozone]] which results in increased oxidation of PDXDC1 mRNA (PMID 32699268)
- [Acrolein co-treated with methacrylaldehyde co-treated with alpha-pinene co-treated with Ozone] results in decreased expression of PEAR1 mRNA (PMID 32699268)
- [Air Pollutants results in increased abundance of [Acrolein co-treated with methacrylaldehyde co-treated with alpha-pinene co-treated with Ozone]] which results in decreased expression of PEAR1 mRNA (PMID 32699268)
- [Acrolein co-treated with methacrylaldehyde co-treated with alpha-pinene co-treated with Ozone] results in increased oxidation of PEG10 mRNA (PMID 32699268)
- [Air Pollutants results in increased abundance of [Acrolein co-treated with methacrylaldehyde co-treated with alpha-pinene co-treated with Ozone]] which results in increased oxidation of PEG10 mRNA (PMID 32699268)
- [Acrolein co-treated with methacrylaldehyde co-treated with alpha-pinene co-treated with Ozone] results in increased expression of PEG13 mRNA (PMID 32699268)
- [Acrolein co-treated with methacrylaldehyde co-treated with Ozone] results in increased expression of PEG13 mRNA (PMID 32845096)
- [Air Pollutants results in increased abundance of [Acrolein co-treated with methacrylaldehyde co-treated with alpha-pinene co-treated with Ozone]] which results in increased expression of PEG13 mRNA (PMID 32699268)
- [Acrolein co-treated with methacrylaldehyde co-treated with alpha-pinene co-treated with Ozone] results in increased oxidation of PEPD mRNA (PMID 32699268)
- [Air Pollutants results in increased abundance of [Acrolein co-treated with methacrylaldehyde co-treated with alpha-pinene co-treated with Ozone]] which results in increased oxidation of PEPD mRNA (PMID 32699268)
- [Acrolein co-treated with methacrylaldehyde co-treated with alpha-pinene co-treated with Ozone] results in increased oxidation of PEX1 mRNA (PMID 32699268)
- [Air Pollutants results in increased abundance of [Acrolein co-treated with methacrylaldehyde co-treated with alpha-pinene co-treated with Ozone]] which results in increased oxidation of PEX1 mRNA (PMID 32699268)
- [Acrolein co-treated with methacrylaldehyde co-treated with alpha-pinene co-treated with Ozone] results in decreased expression of PEX26 mRNA (PMID 32699268)
- [Air Pollutants results in increased abundance of [Acrolein co-treated with methacrylaldehyde co-treated with alpha-pinene co-treated with Ozone]] which results in decreased expression of PEX26 mRNA (PMID 32699268)
- [Acrolein co-treated with methacrylaldehyde co-treated with alpha-pinene co-treated with Ozone] results in increased oxidation of PFDN1 mRNA (PMID 32699268)
- [Air Pollutants results in increased abundance of [Acrolein co-treated with methacrylaldehyde co-treated with alpha-pinene co-treated with Ozone]] which results in increased oxidation of PFDN1 mRNA (PMID 32699268)
- [Acrolein co-treated with methacrylaldehyde co-treated with alpha-pinene co-treated with Ozone] results in decreased expression of PFKFB3 mRNA (PMID 32699268)
- [Air Pollutants results in increased abundance of [Acrolein co-treated with methacrylaldehyde co-treated with alpha-pinene co-treated with Ozone]] which results in decreased expression of PFKFB3 mRNA (PMID 32699268)
- [Acrolein co-treated with methacrylaldehyde co-treated with alpha-pinene co-treated with Ozone] results in increased oxidation of PFKM mRNA (PMID 32699268)
- [Acrolein co-treated with methacrylaldehyde co-treated with Ozone] results in increased oxidation of PFKM mRNA (PMID 32845096)
- [Air Pollutants results in increased abundance of [Acrolein co-treated with methacrylaldehyde co-treated with alpha-pinene co-treated with Ozone]] which results in increased oxidation of PFKM mRNA (PMID 32699268)
- [Acrolein co-treated with methacrylaldehyde co-treated with alpha-pinene co-treated with Ozone] results in increased oxidation of PGAP3 mRNA (PMID 32699268)
- [Air Pollutants results in increased abundance of [Acrolein co-treated with methacrylaldehyde co-treated with alpha-pinene co-treated with Ozone]] which results in increased oxidation of PGAP3 mRNA (PMID 32699268)
- [Acrolein co-treated with methacrylaldehyde co-treated with alpha-pinene co-treated with Ozone] results in increased oxidation of PHB2 mRNA (PMID 32699268)
- [Air Pollutants results in increased abundance of [Acrolein co-treated with methacrylaldehyde co-treated with alpha-pinene co-treated with Ozone]] which results in increased oxidation of PHB2 mRNA (PMID 32699268)
- [Acrolein co-treated with methacrylaldehyde co-treated with alpha-pinene co-treated with Ozone] results in decreased expression of and results in increased oxidation of PHF11 mRNA (PMID 32699268)
- [Air Pollutants results in increased abundance of [Acrolein co-treated with methacrylaldehyde co-treated with alpha-pinene co-treated with Ozone]] which results in decreased expression of and results in increased oxidation of PHF11 mRNA (PMID 32699268)
- [Acrolein co-treated with methacrylaldehyde co-treated with alpha-pinene co-treated with Ozone] results in decreased expression of PHF14 mRNA (PMID 32699268)
- [Air Pollutants results in increased abundance of [Acrolein co-treated with methacrylaldehyde co-treated with alpha-pinene co-treated with Ozone]] which results in decreased expression of PHF14 mRNA (PMID 32699268)
- [Acrolein co-treated with methacrylaldehyde co-treated with alpha-pinene co-treated with Ozone] results in increased oxidation of PHF19 mRNA (PMID 32699268)
- [Air Pollutants results in increased abundance of [Acrolein co-treated with methacrylaldehyde co-treated with alpha-pinene co-treated with Ozone]] which results in increased oxidation of PHF19 mRNA (PMID 32699268)
- [Acrolein co-treated with methacrylaldehyde co-treated with alpha-pinene co-treated with Ozone] results in increased oxidation of PHGDH mRNA (PMID 32699268)
- [Air Pollutants results in increased abundance of [Acrolein co-treated with methacrylaldehyde co-treated with alpha-pinene co-treated with Ozone]] which results in increased oxidation of PHGDH mRNA (PMID 32699268)
- [Acrolein co-treated with methacrylaldehyde co-treated with alpha-pinene co-treated with Ozone] results in decreased expression of PHKA1 mRNA (PMID 32699268)
- [Air Pollutants results in increased abundance of [Acrolein co-treated with methacrylaldehyde co-treated with alpha-pinene co-treated with Ozone]] which results in decreased expression of PHKA1 mRNA (PMID 32699268)
- [Acrolein co-treated with methacrylaldehyde co-treated with alpha-pinene co-treated with Ozone] results in increased expression of PHLDB1 mRNA (PMID 32699268)
- [Air Pollutants results in increased abundance of [Acrolein co-treated with methacrylaldehyde co-treated with alpha-pinene co-treated with Ozone]] which results in increased expression of PHLDB1 mRNA (PMID 32699268)
- [Acrolein co-treated with methacrylaldehyde co-treated with alpha-pinene co-treated with Ozone] affects the expression of and affects the oxidation of PHRF1 mRNA (PMID 32699268)
- [Air Pollutants results in increased abundance of [Acrolein co-treated with methacrylaldehyde co-treated with alpha-pinene co-treated with Ozone]] which affects the expression of and affects the oxidation of PHRF1 mRNA (PMID 32699268)
- [Acrolein co-treated with methacrylaldehyde co-treated with alpha-pinene co-treated with Ozone] results in increased oxidation of PIAS3 mRNA (PMID 32699268)
- [Air Pollutants results in increased abundance of [Acrolein co-treated with methacrylaldehyde co-treated with alpha-pinene co-treated with Ozone]] which results in increased oxidation of PIAS3 mRNA (PMID 32699268)
- [Acrolein co-treated with methacrylaldehyde co-treated with alpha-pinene co-treated with Ozone] results in increased oxidation of PIGC mRNA (PMID 32699268)
- [Air Pollutants results in increased abundance of [Acrolein co-treated with methacrylaldehyde co-treated with alpha-pinene co-treated with Ozone]] which results in increased oxidation of PIGC mRNA (PMID 32699268)
- [Acrolein co-treated with methacrylaldehyde co-treated with alpha-pinene co-treated with Ozone] results in decreased expression of and results in increased oxidation of PIGN mRNA (PMID 32699268)
- [Air Pollutants results in increased abundance of [Acrolein co-treated with methacrylaldehyde co-treated with alpha-pinene co-treated with Ozone]] which results in decreased expression of and results in increased oxidation of PIGN mRNA (PMID 32699268)
- [Acrolein co-treated with methacrylaldehyde co-treated with alpha-pinene co-treated with Ozone] results in increased expression of PIGU mRNA (PMID 32699268)
- [Air Pollutants results in increased abundance of [Acrolein co-treated with methacrylaldehyde co-treated with alpha-pinene co-treated with Ozone]] which results in increased expression of PIGU mRNA (PMID 32699268)
- [Acrolein co-treated with methacrylaldehyde co-treated with alpha-pinene co-treated with Ozone] results in increased oxidation of PIK3R2 mRNA (PMID 32699268)
- [Air Pollutants results in increased abundance of [Acrolein co-treated with methacrylaldehyde co-treated with alpha-pinene co-treated with Ozone]] which results in increased oxidation of PIK3R2 mRNA (PMID 32699268)
- [Acrolein co-treated with methacrylaldehyde co-treated with alpha-pinene co-treated with Ozone] results in increased expression of PILRB mRNA (PMID 32699268)
- [Acrolein co-treated with methacrylaldehyde co-treated with Ozone] results in increased expression of PILRB mRNA (PMID 32845096)
- [Air Pollutants results in increased abundance of [Acrolein co-treated with methacrylaldehyde co-treated with alpha-pinene co-treated with Ozone]] which results in increased expression of PILRB mRNA (PMID 32699268)
- [Acrolein co-treated with methacrylaldehyde co-treated with alpha-pinene co-treated with Ozone] results in increased oxidation of PIMREG mRNA (PMID 32699268)
- [Air Pollutants results in increased abundance of [Acrolein co-treated with methacrylaldehyde co-treated with alpha-pinene co-treated with Ozone]] which results in increased oxidation of PIMREG mRNA (PMID 32699268)
- [Acrolein co-treated with methacrylaldehyde co-treated with alpha-pinene co-treated with Ozone] results in increased oxidation of PIN1 mRNA (PMID 32699268)
- [Air Pollutants results in increased abundance of [Acrolein co-treated with methacrylaldehyde co-treated with alpha-pinene co-treated with Ozone]] which results in increased oxidation of PIN1 mRNA (PMID 32699268)
- [Acrolein co-treated with methacrylaldehyde co-treated with alpha-pinene co-treated with Ozone] results in increased oxidation of PIR mRNA (PMID 32699268)
- [Air Pollutants results in increased abundance of [Acrolein co-treated with methacrylaldehyde co-treated with alpha-pinene co-treated with Ozone]] which results in increased oxidation of PIR mRNA (PMID 32699268)
- [Acrolein co-treated with methacrylaldehyde co-treated with Ozone] results in increased expression of PISD mRNA (PMID 32845096)
- [Acrolein co-treated with methacrylaldehyde co-treated with alpha-pinene co-treated with Ozone] results in increased oxidation of PITPNB mRNA (PMID 32699268)
- [Air Pollutants results in increased abundance of [Acrolein co-treated with methacrylaldehyde co-treated with alpha-pinene co-treated with Ozone]] which results in increased oxidation of PITPNB mRNA (PMID 32699268)
- [Acrolein co-treated with methacrylaldehyde co-treated with alpha-pinene co-treated with Ozone] results in increased expression of PITPNM1 mRNA (PMID 32699268)
- [Air Pollutants results in increased abundance of [Acrolein co-treated with methacrylaldehyde co-treated with alpha-pinene co-treated with Ozone]] which results in increased expression of PITPNM1 mRNA (PMID 32699268)
- [Acrolein co-treated with methacrylaldehyde co-treated with Ozone] results in increased oxidation of PJA2 mRNA (PMID 32845096)
- [Acrolein co-treated with methacrylaldehyde co-treated with alpha-pinene co-treated with Ozone] results in increased oxidation of PKD2 mRNA (PMID 32699268)
- [Acrolein co-treated with methacrylaldehyde co-treated with Ozone] results in increased oxidation of PKD2 mRNA (PMID 32845096)
- [Air Pollutants results in increased abundance of [Acrolein co-treated with methacrylaldehyde co-treated with alpha-pinene co-treated with Ozone]] which results in increased oxidation of PKD2 mRNA (PMID 32699268)
- [Acrolein co-treated with methacrylaldehyde co-treated with alpha-pinene co-treated with Ozone] results in increased expression of PKM mRNA (PMID 32699268)
- [Air Pollutants results in increased abundance of [Acrolein co-treated with methacrylaldehyde co-treated with alpha-pinene co-treated with Ozone]] which results in increased expression of PKM mRNA (PMID 32699268)
- [Acrolein co-treated with methacrylaldehyde co-treated with alpha-pinene co-treated with Ozone] results in increased expression of PKP4 mRNA (PMID 32699268)
- [Acrolein co-treated with methacrylaldehyde co-treated with Ozone] results in increased expression of PKP4 mRNA (PMID 32845096)
- [Air Pollutants results in increased abundance of [Acrolein co-treated with methacrylaldehyde co-treated with alpha-pinene co-treated with Ozone]] which results in increased expression of PKP4 mRNA (PMID 32699268)
- [Acrolein co-treated with methacrylaldehyde co-treated with alpha-pinene co-treated with Ozone] results in increased oxidation of PLCB3 mRNA (PMID 32699268)
- [Air Pollutants results in increased abundance of [Acrolein co-treated with methacrylaldehyde co-treated with alpha-pinene co-treated with Ozone]] which results in increased oxidation of PLCB3 mRNA (PMID 32699268)
- [Acrolein co-treated with methacrylaldehyde co-treated with alpha-pinene co-treated with Ozone] results in decreased expression of PLEC mRNA (PMID 32699268)
- [Air Pollutants results in increased abundance of [Acrolein co-treated with methacrylaldehyde co-treated with alpha-pinene co-treated with Ozone]] which results in decreased expression of PLEC mRNA (PMID 32699268)
- [Acrolein co-treated with methacrylaldehyde co-treated with alpha-pinene co-treated with Ozone] results in increased expression of PLEKHG4 mRNA (PMID 32699268)
- [Air Pollutants results in increased abundance of [Acrolein co-treated with methacrylaldehyde co-treated with alpha-pinene co-treated with Ozone]] which results in increased expression of PLEKHG4 mRNA (PMID 32699268)
- [Acrolein co-treated with methacrylaldehyde co-treated with alpha-pinene co-treated with Ozone] results in decreased expression of and results in increased oxidation of PLEKHG5 mRNA (PMID 32699268)
- [Acrolein co-treated with methacrylaldehyde co-treated with Ozone] results in decreased expression of PLEKHG5 mRNA (PMID 32845096)
- [Air Pollutants results in increased abundance of [Acrolein co-treated with methacrylaldehyde co-treated with alpha-pinene co-treated with Ozone]] which results in decreased expression of and results in increased oxidation of PLEKHG5 mRNA (PMID 32699268)
- [Acrolein co-treated with methacrylaldehyde co-treated with alpha-pinene co-treated with Ozone] results in increased oxidation of PLEKHJ1 mRNA (PMID 32699268)
- [Air Pollutants results in increased abundance of [Acrolein co-treated with methacrylaldehyde co-treated with alpha-pinene co-treated with Ozone]] which results in increased oxidation of PLEKHJ1 mRNA (PMID 32699268)
- [Acrolein co-treated with methacrylaldehyde co-treated with alpha-pinene co-treated with Ozone] results in increased oxidation of PLIN3 mRNA (PMID 32699268)
- [Air Pollutants results in increased abundance of [Acrolein co-treated with methacrylaldehyde co-treated with alpha-pinene co-treated with Ozone]] which results in increased oxidation of PLIN3 mRNA (PMID 32699268)
- [Acrolein co-treated with methacrylaldehyde co-treated with alpha-pinene co-treated with Ozone] results in increased oxidation of PLK1 mRNA (PMID 32699268)
- [Air Pollutants results in increased abundance of [Acrolein co-treated with methacrylaldehyde co-treated with alpha-pinene co-treated with Ozone]] which results in increased oxidation of PLK1 mRNA (PMID 32699268)
- [Acrolein co-treated with methacrylaldehyde co-treated with Ozone] results in increased oxidation of PLOD1 mRNA (PMID 32845096)
- [Acrolein co-treated with methacrylaldehyde co-treated with alpha-pinene co-treated with Ozone] results in increased oxidation of PLS1 mRNA (PMID 32699268)
- [Air Pollutants results in increased abundance of [Acrolein co-treated with methacrylaldehyde co-treated with alpha-pinene co-treated with Ozone]] which results in increased oxidation of PLS1 mRNA (PMID 32699268)
- [Acrolein co-treated with methacrylaldehyde co-treated with Ozone] results in increased expression of PLXNB1 mRNA (PMID 32845096)
- [Acrolein co-treated with methacrylaldehyde co-treated with alpha-pinene co-treated with Ozone] results in increased oxidation of PLXNB2 mRNA (PMID 32699268)
- [Air Pollutants results in increased abundance of [Acrolein co-treated with methacrylaldehyde co-treated with alpha-pinene co-treated with Ozone]] which results in increased oxidation of PLXNB2 mRNA (PMID 32699268)
- [Acrolein co-treated with methacrylaldehyde co-treated with alpha-pinene co-treated with Ozone] results in decreased expression of PMAIP1 mRNA (PMID 32699268)
- [Air Pollutants results in increased abundance of [Acrolein co-treated with methacrylaldehyde co-treated with alpha-pinene co-treated with Ozone]] which results in decreased expression of PMAIP1 mRNA (PMID 32699268)
- [Acrolein co-treated with methacrylaldehyde co-treated with alpha-pinene co-treated with Ozone] results in increased oxidation of PML mRNA (PMID 32699268)
- [Air Pollutants results in increased abundance of [Acrolein co-treated with methacrylaldehyde co-treated with alpha-pinene co-treated with Ozone]] which results in increased oxidation of PML mRNA (PMID 32699268)
- [Acrolein co-treated with methacrylaldehyde co-treated with alpha-pinene co-treated with Ozone] results in increased expression of PMS1 mRNA (PMID 32699268)
- [Air Pollutants results in increased abundance of [Acrolein co-treated with methacrylaldehyde co-treated with alpha-pinene co-treated with Ozone]] which results in increased expression of PMS1 mRNA (PMID 32699268)
- [Acrolein co-treated with methacrylaldehyde co-treated with alpha-pinene co-treated with Ozone] results in increased oxidation of PMS2 mRNA (PMID 32699268)
- [Air Pollutants results in increased abundance of [Acrolein co-treated with methacrylaldehyde co-treated with alpha-pinene co-treated with Ozone]] which results in increased oxidation of PMS2 mRNA (PMID 32699268)
- [Acrolein co-treated with methacrylaldehyde co-treated with alpha-pinene co-treated with Ozone] results in increased oxidation of PNO1 mRNA (PMID 32699268)
- [Air Pollutants results in increased abundance of [Acrolein co-treated with methacrylaldehyde co-treated with alpha-pinene co-treated with Ozone]] which results in increased oxidation of PNO1 mRNA (PMID 32699268)
- [Acrolein co-treated with methacrylaldehyde co-treated with alpha-pinene co-treated with Ozone] results in decreased expression of PNP mRNA (PMID 32699268)
- [Air Pollutants results in increased abundance of [Acrolein co-treated with methacrylaldehyde co-treated with alpha-pinene co-treated with Ozone]] which results in decreased expression of PNP mRNA (PMID 32699268)
- [Acrolein co-treated with methacrylaldehyde co-treated with alpha-pinene co-treated with Ozone] results in increased expression of POGZ mRNA (PMID 32699268)
- [Acrolein co-treated with methacrylaldehyde co-treated with Ozone] results in increased expression of POGZ mRNA (PMID 32845096)
- [Air Pollutants results in increased abundance of [Acrolein co-treated with methacrylaldehyde co-treated with alpha-pinene co-treated with Ozone]] which results in increased expression of POGZ mRNA (PMID 32699268)
- [Acrolein co-treated with methacrylaldehyde co-treated with alpha-pinene co-treated with Ozone] results in increased expression of and results in increased oxidation of POLE mRNA (PMID 32699268)
- [Acrolein co-treated with methacrylaldehyde co-treated with Ozone] results in increased expression of and results in increased oxidation of POLE mRNA (PMID 32845096)
- [Air Pollutants results in increased abundance of [Acrolein co-treated with methacrylaldehyde co-treated with alpha-pinene co-treated with Ozone]] which results in increased expression of and results in increased oxidation of POLE mRNA (PMID 32699268)
- [Acrolein co-treated with methacrylaldehyde co-treated with alpha-pinene co-treated with Ozone] results in increased oxidation of POLG mRNA (PMID 32699268)
- [Air Pollutants results in increased abundance of [Acrolein co-treated with methacrylaldehyde co-treated with alpha-pinene co-treated with Ozone]] which results in increased oxidation of POLG mRNA (PMID 32699268)
- [Acrolein co-treated with methacrylaldehyde co-treated with alpha-pinene co-treated with Ozone] results in increased oxidation of POLL mRNA (PMID 32699268)
- [Air Pollutants results in increased abundance of [Acrolein co-treated with methacrylaldehyde co-treated with alpha-pinene co-treated with Ozone]] which results in increased oxidation of POLL mRNA (PMID 32699268)
- [Acrolein co-treated with methacrylaldehyde co-treated with alpha-pinene co-treated with Ozone] results in decreased expression of POLM mRNA (PMID 32699268)
- [Air Pollutants results in increased abundance of [Acrolein co-treated with methacrylaldehyde co-treated with alpha-pinene co-treated with Ozone]] which results in decreased expression of POLM mRNA (PMID 32699268)
- [Acrolein co-treated with methacrylaldehyde co-treated with alpha-pinene co-treated with Ozone] results in increased oxidation of POLR1D mRNA (PMID 32699268)
- [Air Pollutants results in increased abundance of [Acrolein co-treated with methacrylaldehyde co-treated with alpha-pinene co-treated with Ozone]] which results in increased oxidation of POLR1D mRNA (PMID 32699268)
- [Acrolein co-treated with methacrylaldehyde co-treated with Ozone] results in increased expression of POLR2J3 mRNA (PMID 32845096)
- [Acrolein co-treated with methacrylaldehyde co-treated with alpha-pinene co-treated with Ozone] results in increased oxidation of POLR3E mRNA (PMID 32699268)
- [Air Pollutants results in increased abundance of [Acrolein co-treated with methacrylaldehyde co-treated with alpha-pinene co-treated with Ozone]] which results in increased oxidation of POLR3E mRNA (PMID 32699268)
- [Acrolein co-treated with methacrylaldehyde co-treated with alpha-pinene co-treated with Ozone] affects the expression of POLR3H mRNA (PMID 32699268)
- [Air Pollutants results in increased abundance of [Acrolein co-treated with methacrylaldehyde co-treated with alpha-pinene co-treated with Ozone]] which affects the expression of POLR3H mRNA (PMID 32699268)
- [Acrolein co-treated with methacrylaldehyde co-treated with alpha-pinene co-treated with Ozone] results in increased oxidation of POLRMT mRNA (PMID 32699268)
- [Air Pollutants results in increased abundance of [Acrolein co-treated with methacrylaldehyde co-treated with alpha-pinene co-treated with Ozone]] which results in increased oxidation of POLRMT mRNA (PMID 32699268)
- [Acrolein co-treated with methacrylaldehyde co-treated with alpha-pinene co-treated with Ozone] results in decreased expression of POMK mRNA (PMID 32699268)
- [Air Pollutants results in increased abundance of [Acrolein co-treated with methacrylaldehyde co-treated with alpha-pinene co-treated with Ozone]] which results in decreased expression of POMK mRNA (PMID 32699268)
- [Acrolein co-treated with methacrylaldehyde co-treated with alpha-pinene co-treated with Ozone] results in decreased expression of and results in increased oxidation of POMT1 mRNA (PMID 32699268)
- [Acrolein co-treated with methacrylaldehyde co-treated with Ozone] results in increased oxidation of POMT1 mRNA (PMID 32845096)
- [Air Pollutants results in increased abundance of [Acrolein co-treated with methacrylaldehyde co-treated with alpha-pinene co-treated with Ozone]] which results in decreased expression of and results in increased oxidation of POMT1 mRNA (PMID 32699268)
- [Acrolein co-treated with methacrylaldehyde co-treated with alpha-pinene co-treated with Ozone] results in increased oxidation of POP1 mRNA (PMID 32699268)
- [Air Pollutants results in increased abundance of [Acrolein co-treated with methacrylaldehyde co-treated with alpha-pinene co-treated with Ozone]] which results in increased oxidation of POP1 mRNA (PMID 32699268)
- [Acrolein co-treated with methacrylaldehyde co-treated with alpha-pinene co-treated with Ozone] results in increased oxidation of POR mRNA (PMID 32699268)
- [Air Pollutants results in increased abundance of [Acrolein co-treated with methacrylaldehyde co-treated with alpha-pinene co-treated with Ozone]] which results in increased oxidation of POR mRNA (PMID 32699268)
- [Acrolein co-treated with methacrylaldehyde co-treated with alpha-pinene co-treated with Ozone] results in decreased expression of and results in increased oxidation of POU2F1 mRNA (PMID 32699268)
